cholesterol:NADP+ delta7-oxidoreductase
KEGG reaction R01456

[Equation]
Cholesterol + NADP+ <=> 7-Dehydrocholesterol + NADPH + H+

[Compounds]
NADPH (C00005, C21H30N7O17P3)
NADP+ (C00006, C21H29N7O17P3)
H+ (C00080, H)
Cholesterol (C00187, C27H46O)
7-Dehydrocholesterol (C01164, C27H44O)

[Substrate-product pairs]
NADPH / NADP+ (RC00001)
Cholesterol / 7-Dehydrocholesterol (RC00138)

[Pathways]
Steroid biosynthesis (map00100)
Metabolic pathways (map01100)

[Modules]
Cholesterol biosynthesis, FPP => cholesterol (M00101)

[Enzymes]
7-dehydrocholesterol reductase (EC 1.3.1.21)

[Orthologs]
7-dehydrocholesterol reductase (DHCR7, K00213): human DHCR7; Arabidopsis DWF5

[Cross-references]
RHEA: 23987
